An enzyme

Reaction
  (R)-2-carboxy-2,5-dihydro-5-oxofuran-2-acetate = 4,5-dihydro-5-oxofuran-2-acetate + CO2

Reactions in KEGG
  2-Carboxy-2,5-dihydro-5-oxofuran-2-acetate <=> 2-Oxo-2,3-dihydrofuran-5-acetate + CO2 (R03470)

Substrates
  (R)-2-carboxy-2,5-dihydro-5-oxofuran-2-acetate

Products
  4,5-dihydro-5-oxofuran-2-acetate; CO2

Pathways
  Benzoate degradation (map00362)
  Metabolic pathways (map01100)
  Microbial metabolism in diverse environments (map01120)

Name of this enzyme: 4-carboxymuconolactone decarboxylase
EC 4.1.1.44
Class: Lyases > Carbon-carbon lyases > Carboxy-lyases
Systematic name: (R)-2-carboxy-2,5-dihydro-5-oxofuran-2-acetate carboxy-lyase (4,5-dihydro-5-oxofuran-2-acetate-forming)
Also called: gamma-4-carboxymuconolactone decarboxylase; 4-carboxymuconolactone carboxy-lyase; 2-carboxy-2,5-dihydro-5-oxofuran-2-acetate carboxy-lyase (4,5-dihydro-5-oxofuran-2-acetate-forming)

Orthologs
  4-carboxymuconolactone decarboxylase (pcaC, K01607)
  3-oxoadipate enol-lactonase / 4-carboxymuconolactone decarboxylase (pcaL, K14727)

History
  EC 4.1.1.44 created 1972

References
  Ornston LN. The conversion of catechol and protocatechuate to beta-ketoadipate by Pseudomonas putida. 3. Enzymes of the catechol pathway. J Biol Chem 241:3795-9 (1966) PMID:5330966
  Ornston LN. Conversion of catechol and protocatechuate to beta-ketoadipate (Pseudomonas putida). Methods Enzymol 17A:529-549 (1970)
